Organism: Homo sapiens
General function: Involved in cAMP-dependent protein kinase inhibitor activity
Specific function: Extremely potent competitive inhibitor of cAMP-dependent protein kinase activity, this protein interacts with the catalytic subunit of the enzyme after the cAMP-induced dissociation of its regulatory chains
Domains: PKI (PF02827)

Associated metabolites:
Cyclic AMP

Gene Ontology:
Function: kinase inhibitor activity; enzyme inhibitor activity; enzyme regulator activity; protein kinase inhibitor activity; protein serine/threonine kinase inhibitor activity; camp-dependent protein kinase inhibitor activity
Process: regulation of cellular metabolic process; regulation of phosphorus metabolic process; regulation of phosphate metabolic process; regulation of phosphorylation; regulation of kinase activity; negative regulation of kinase activity; negative regulation of protein kinase activity; regulation of metabolic process; regulation of biological process; biological regulation

References:
PMID 15489334, PMID 1770951

Protein: cAMP-dependent protein kinase inhibitor alpha (gene PKIA, UniProt P61925, HMDBP08133, locus 8q21.12); also called PKI-alpha, cAMP-dependent protein kinase inhibitor, muscle/brain isoform